Rap2b: innate immunity interactions
Curated in InnateDB. Organism: Mus musculus.

Stat4 interacts with Rap2b (transcriptional regulation; Rap2b dna). chromatin immunoprecipitation array, CD4-positive helper T cell, PMID 19710469